Reaction: GDP + netilmycin 2''-phosphate + H(+) = GTP + netilmicin
Mass and charge balanced.
Compounds:
- GDP (MNXM1103285; chebi:58189), C10H12N5O11P2, charge -3, SMILES NC1=NC2=C(N=CN2[C@@H]2O[C@H](COP(=O)([O-])OP(=O)([O-])[O-])[C@@H](O)[C@H]2O)C(=O)N1
- netilmycin 2''-phosphate (MNXM149135; metacycM:CPD-18053), C21H45N5O10P, charge 3, SMILES CC[NH2+][C@@H]1C[C@H]([NH3+])[C@@H](O[C@H]2OC(C[NH3+])=CC[C@H]2[NH3+])[C@H](O)[C@H]1O[C@@H]1OC[C@](C)(O)[C@H]([NH2+]C)[C@H]1OP(=O)([O-])[O-]
- H(+) (MNXM1; mnx:PROTON), H, charge 1, SMILES [H+]
- GTP (MNXM1103553; chebi:37565), C10H12N5O14P3, charge -4, SMILES NC1=NC2=C(N=CN2[C@@H]2O[C@H](COP(=O)([O-])OP(=O)([O-])OP(=O)([O-])[O-])[C@@H](O)[C@H]2O)C(=O)N1
- netilmicin (MNXM739152; metacycM:CPD-15232), C21H46N5O7, charge 5, SMILES CC[NH2+][C@@H]1C[C@H]([NH3+])[C@@H](O[C@H]2OC(C[NH3+])=CC[C@H]2[NH3+])[C@H](O)[C@H]1O[C@@H]1OC[C@](C)(O)[C@H]([NH2+]C)[C@H]1O

The same reaction in each source database:
- MetaCyc: GTP + netilmicin => netilmycin 2''-phosphate + GDP + H+
- ModelSEED: GTP + netilmicin = GDP + H+ + netilmycin 2''-phosphate

Names: aminoglycoside 2''-phosphotransferase
EC numbers: 2.7.1.190 (aminoglycoside 2''-phosphotransferase)
Source identifiers: MetaCyc RXN-16737, ModelSEED rxn41126
MetaNetX MNXR120339
